Tryptophan (Trp) catabolic pathways
IDO1 in cancer: a Gemini of immune checkpoints. Lijie Zhai, et al. Cell Mol Immunol. 2018 May;15(5):447-457. PMC6068130, F1

Tryptophan (Trp) catabolic pathways. In addition to being used as a building block for protein synthesis, the majority of dietary Trp (95%) is catabolized via the Trp→Kyn pathway (red arrows). Other minor pathways include conversion to tryptamine or melatonin. Within the Kyn pathway, the underlined metabolites can cross the blood brain barrier (BBB). IDO1 (and TDO) are highlighted in black boxes. ACMSD: 2-amino-3-carboxymuconate semialdehyde carboxylase; 3-HAO, 3-hydroxyanthranilate 3, 4-dioxygenase; IDO1, indoleamine 2, 3-dioxygenase 1; KAT, kynurenine aminotransferase (I, II, III); KMO, kynurenine 3-monooxygenase; KYNU, kynureninase; MAO, monoamine oxidase; QPRT, quinolinic-acid phosphoribosyl transferase; TDO, tryptophan 2,3-dioxygenase.

Automatic matches of the figure's words to Homo sapiens gene names (unchecked): IDO1, KYNU, KMO, ACMSD, QPRT
